# Interleukin-20 receptor-ligand Type 1 complex
Organism: Homo sapiens
Complex Portal accession: CPX-10241
Also called: ZCYTO10- IL20RA-IL20RB complex; IL20-IL20RA-DIRS1 complex
Assembly: Heterotrimer

Pleiotropic cytokine-receptor complex which plays a role in regulating tissue inflammation, angiogenesis, hemopoiesis, and epidermal cell and keratinocyte differentiation The bioactive complex is formed through crosstalk between IL20 cytokine producing immune cells and receptor complex expressing epthelial cells. Complex formation results in the transphosphorylation of JAK1 and TYK2, which in turn leads to the phosphorylation and activation of transcription factors STAT3 which subsequently translocates into the nucleus where it induces the transcription of target genes. Dysregulation of IL20-mediated signalling is implicated in the pathophysiology of psoriasis, rheumatoid arthritis and atherosclerosis. IL20's arteriogenic and angiogenic properties may be important in treating ischemic disease.

Properties: IL20RA and IL20RB's extracellular regions consist of tandem beta-sandwich domains (D1 and D2) which assemble around IL20's alpha-helical-bundle to form a V-shaped complex. All contacts between the cytokine and its receptors are mediated through the D1 domains, whilst the interaction between IL20R1 and IL20R2 is through the D2 domains which form the base of the V-shaped complex. Ternary complex formation is achieved through interaction at three interfaces, IL20-IL20R1 (site 1a/1b), IL20-IL20R2 (site 2), and IL20R1-IL20R2 (site 3), the last of which is key to forming a stable and competent signalling complex. IL20 mediates its effects through both a type 1 complex (this complex), as well as a type 2 complex (CPX-10261).

Gene Ontology: cytokine-mediated signaling pathway (GO:0019221); osteoclast differentiation (GO:0030316); dendritic cell differentiation (GO:0097028); cytokine receptor activity (GO:0004896); interleukin-20 receptor complex (GO:0030876)

Components:
1. IL20RB (Interleukin-20 receptor subunit beta, UniProt Q6UXL0), 1 copy
2. IL20 (Interleukin-20, UniProt Q9NYY1), 1 copy
3. IL20RA (Interleukin-20 receptor subunit alpha, UniProt Q9UHF4), 1 copy

Disease: Psoriasis [EFO:0000676]: A common genetically determined, chronic, inflammatory skin disease characterized by rounded erythematous, dry, scaling patches. The lesions have a predilection for nails, scalp, genitalia, extensor surfaces, and the lumbosacral region. Accelerated epidermopoiesis is considered to be the fundamental pathologic feature in psoriasis. An autoimmune condition characterized by red, well-delineated plaques with silvery scales that are usually on the extensor surfaces and scalp. They can occasionally present with these manifestations: pustules; erythema and scaling in intertriginous areas, and erythroderma, that are often distributed on extensor surfaces and scalp.
Reactome: R-HSA-8986991
Evidence: physical interaction evidence used in manual assertion (ECO:0000353); wwpdb:4DOH
References: PMID 22802649, PMID 30319661, PMID 25421700, PMID 20864382, PMID 30260500